2-alkyn-1-ol dehydrogenase
Rhea reaction RHEA:19101

Enzyme classification: EC 1.1.1.165, 2-alkyn-1-ol dehydrogenase
Equation: 2-butyne-1,4-diol + NAD(+) = 4-hydroxy-2-butynal + NADH + H(+)
Left side:
- 2-butyne-1,4-diol [but-2-yne-1,4-diol]: CHEBI:16413; formula C4H6O2, charge 0; SMILES OCC#CCO
- NAD(+) [NAD(1−)]: CHEBI:57540; formula C21H26N7O14P2, charge -1; SMILES NC(=O)c1ccc[n+]([C@@H]2O[C@H](COP(=O)([O-])OP(=O)([O-])OC[C@H]3O[C@@H](n4cnc5c(N)ncnc54)[C@H](O)[C@@H]3O)[C@@H](O)[C@H]2O)c1
Right side:
- 4-hydroxy-2-butynal [4-hydroxybut-2-ynal]: CHEBI:16711; formula C4H4O2, charge 0; SMILES O=CC#CCO
- NADH [NADH(2−)]: CHEBI:57945; formula C21H27N7O14P2, charge -2; SMILES NC(=O)C1=CN([C@@H]2O[C@H](COP(=O)([O-])OP(=O)([O-])OC[C@H]3O[C@@H](n4cnc5c(N)ncnc54)[C@H](O)[C@@H]3O)[C@@H](O)[C@H]2O)C=CC1
- H(+) [hydron]: CHEBI:15378; formula H, charge 1; SMILES [H+]
Reaction SMILES (left to right): OCC#CCO.NC(=O)C1=CC=C[N+]([C@@H]2O[C@H](COP(=O)([O-])OP(=O)([O-])OC[C@H]3O[C@@H](N4C=NC5=C4N=CN=C5N)[C@H](O)[C@@H]3O)[C@@H](O)[C@H]2O)=C1>>[H]C(=O)C#CCO.NC(=O)C1=CN([C@@H]2O[C@H](COP(=O)([O-])OP(=O)([O-])OC[C@H]3O[C@@H](N4C=NC5=C4N=CN=C5N)[C@H](O)[C@@H]3O)[C@@H](O)[C@H]2O)C=CC1.[H+]
Status: approved, chemically balanced.
Gene Ontology function: GO:0047535 2-alkyn-1-ol dehydrogenase activity
Cross-references: MetaCyc 2-ALKYN-1-OL-DEHYDROGENASE-RXN; KEGG R03963
Comment: Published in: Miyoshi, T., Sato, H. and Harada, T. Purification and characterization of 2-alkyne-1-ol dehydrogenase induced by 2-butene-1,4-diol in Fusarium merismoides B11. Biochim. Biophys. Acta 358 (1974) 231–239.
